Reactions and enzymes of one metabolic pathway
- malonate-semialdehyde dehydrogenase (acetylating) (EC 1.2.1.18); methylmalonate-semialdehyde dehydrogenase (CoA-acylating) (EC 1.2.1.27) [Homo sapiens ALDH6A1; Mus musculus Aldh6a1; Arabidopsis thaliana ALDH6B2; Bacillus subtilis subsp. subtilis str. 168 iolA]: 3-oxopropanoate + CoA + NAD+ = acetyl-CoA + CO2 + NADH + H+
   note: NADP+ (ec 1.2.1.18, see R00706); natural substrates
   ids: KEGG R00705; MetaCyc RXN-2902,RXN-9958_WOP; SABIO-RK 1081; BRENDA BR29389_WOP
- putrescine-pyruvate transaminase (EC 2.6.1.113); beta-alanine—2-oxoglutarate transaminase (EC 2.6.1.120); beta-alanine-pyruvate transaminase (EC 2.6.1.18) [Homo sapiens AGXT2; Mus musculus Agxt2]; alanine transaminase (EC 2.6.1.2) [Homo sapiens GPT, GPT2; Mus musculus Gpt, Gpt2; Saccharomyces cerevisiae S288C ALT1; Escherichia coli K-12 alaA, alaC; Arabidopsis thaliana ALAAT1, ALAAT2, GGAT1, GGAT2]; (R)-3-amino-2-methylpropionate-pyruvate transaminase (EC 2.6.1.40) [Homo sapiens AGXT2; Mus musculus Agxt2]; taurine-pyruvate aminotransferase (EC 2.6.1.77): L-alanine + 3-oxopropanoate = pyruvate + beta-alanine
   note: natural substrates
   ids: KEGG R00907; MetaCyc 2.6.1.18-RXN; BRENDA BR47385
Gene names in square brackets are Swiss-Prot proteins with that EC number.

Pathway: beta-alanine degradation II (MetaCyc pathway; reactions matched in BKMS-react)